SSP120 (SGD:S000004240)
GO-CAM causal activity model. Organism: Saccharomyces cerevisiae S288C.

Annotated activities:
- SSP120 has no recorded biological process [no data found: GO_REF:0000015]
- SSP120 has no recorded molecular function [no data found: GO_REF:0000015]
Other statements:
- SSP120 (located in cytoplasm) [high throughput direct assay: PMID 14562095]
- SSP120 (located in fungal-type vacuole) [high throughput direct assay: PMID 26928762]